Caption: Proposed mechanism of HDL cardioprotection. HDL activates the PI3K/Akt signaling pathway, leading to the activation of mTOR. mTOR enhances the phosphorylation of S6K and BAD, which inhibits the proapoptotic function of BAD.
Paper: High‐density lipoprotein protects cardiomyocytes from oxidative stress via the PI3K/mTOR signaling pathway. Manabu Nagao, et al. FEBS Open Bio. 2017 Sep;7(9):1402-1409. PMC5586351, F6
Pathway figure: HDL cardioprotection
